Eftud2 (MGI:MGI:1336880)
Organism: Mus musculus
Type: Gene Ontology causal activity model

Annotated activities:
- Eftud2 has protein binding; input Lmna [physical interaction: PMID 11739632]
Other statements:
- Eftud2 (located in nucleus) [direct assay: PMID 11739632]